MNXR99631: Folylpolyglutamate synthetase (10fthf)

Reaction: H(+) (MNXM1) + 10-formyltetrahydrofolate-[Glu](6) (MNXM3429) + ADP (MNXM40333) + phosphate (MNXM9) = 10-formyltetrahydrofolate-[Glu](5) (MNXM3428) + ATP (MNXM3) + L-glutamate (MNXM741173)
Mass and charge balanced.

The same reaction in each source database:
- BiGG FPGS8 (Folylpolyglutamate synthetase (10fthf)): ADP C10H12N5O10P2 + H+ + Phosphate + 10-formyltetrahydrofolate-[Glu](6) = ATP C10H12N5O13P3 + L-Glutamate + 10-formyltetrahydrofolate-[Glu](5)
- BiGG FPGS8m (Folylpolyglutamate synthetase (10fthf), mitochondrial): ADP C10H12N5O10P2 + H+ + Phosphate + 10-formyltetrahydrofolate-[Glu](6) = ATP C10H12N5O13P3 + L-Glutamate + 10-formyltetrahydrofolate-[Glu](5)
- VMH FPGS8: 10-formyltetrahydrofolate-[Glu](5) + ATP + L-glutamate => 10-formyltetrahydrofolate-[Glu](6) + h + ADP + hydrogenphosphate
- VMH FPGS8m: 10-formyltetrahydrofolate-[Glu](5) + L-glutamate + ATP => 10-formyltetrahydrofolate-[Glu](6) + h + ADP + hydrogenphosphate
